MNXR204280: reaction in the MetaNetX namespace

Reaction: protein-linked asparagine residue (N-glycosylation site) [side 1] = protein-linked asparagine residue (N-glycosylation site) [side 2]
Mass and charge balanced. Transport between compartments.

The same reaction in each source database:
- VMH Asn_X_Ser_Thrtr: protein-linked asparagine residue (N-glycosylation site) [endoplasmic reticulum] => protein-linked asparagine residue (N-glycosylation site) [lysosome]
- VMH HMR_7283: protein-linked asparagine residue (N-glycosylation site) [cytosol] => protein-linked asparagine residue (N-glycosylation site) [lysosome]
